Organism: Yersinia pestis

Sub-pathway: iminoaspartate from L-aspartate (oxidase route)
Step 1 of 1: L-aspartate oxidase, gene nadB (YPO2710), UniProt Q8ZD80, EC 1.4.3.16
  L-aspartate + O2 => iminosuccinate + H2O2 [RHEA:25876]
  Cofactors: FAD
  Location: Cytoplasm
  Evidence for the pathway: by similarity

Sub-pathway: nicotinate D-ribonucleotide from nicotinate
Step 1 of 1: Nicotinate phosphoribosyltransferase, gene pncB (YPO1413), UniProt Q8ZG93, EC 6.3.4.21
  5-phospho-alpha-D-ribose 1-diphosphate + nicotinate + ATP + H2O = nicotinate beta-D-ribonucleotide + ADP + phosphate + diphosphate [RHEA:36163]
  Evidence for the pathway: by sequence model

Sub-pathway: deamido-NAD(+) from nicotinate D-ribonucleotide
Step 1 of 1: Probable nicotinate-nucleotide adenylyltransferase, gene nadD (YPO2607), UniProt Q8ZDG1, EC 2.7.7.18
  nicotinate beta-D-ribonucleotide + ATP + H(+) = deamido-NAD(+) + diphosphate [RHEA:22860]
  Evidence for the pathway: by sequence model

Sub-pathway: quinolinate from iminoaspartate
Step 1 of 1: Quinolinate synthase, gene nadA (YPO1127), UniProt Q8ZGY8, EC 2.5.1.72
  iminosuccinate + dihydroxyacetone phosphate => quinolinate + phosphate + 2 H2O + H(+) [RHEA:25888]
  Cofactors: [4Fe-4S] cluster
  Location: Cytoplasm
  Function: Catalyzes the condensation of iminoaspartate with dihydroxyacetone phosphate to form quinolinate.
  Evidence for the pathway: by sequence model

Pathway: NAD(+) biosynthesis (cofactor biosynthesis) in Yersinia pestis.
